Sodium salicylate (JP19/USP)
KEGG drug D00566
Also called: Salsonin (TN)

Properties
* Formula: C7H5O3. Na
* Exact mass: 160.0136
* Mol weight: 160.10

Efficacy
* Analgesic, Anti-inflammatory, COX inhibitor

Targets
* PTGS1 (COX1)
* PTGS2 (COX2)

Pathways of the targets
* Arachidonic acid metabolism (hsa00590)

Class
* Anti-inflammatory
* DG01504  Nonsteroidal anti-inflammatory drug (NSAID)
* DG01909  Anti-inflammatory drug, salicylic acid derivatives

Classification
* Anatomical Therapeutic Chemical (ATC) classification > N NERVOUS SYSTEM > N02 ANALGESICS > N02B OTHER ANALGESICS AND ANTIPYRETICS > N02BA Salicylic acid and derivatives > N02BA04 Sodium salicylate
* Therapeutic category of drugs in Japan > 1  Agents affecting nervous system and sensory organs > 11  Agents affecting central nervous system > 114  Antipyretics and analgesics, anti-inflammatory agents > 1143  Salicylates
* Risk category of Japanese OTC drugs > Designated second-class OTC drugs > Inorganic and organic chemicals > Salicylic acid
* Risk category of Japanese OTC drugs > Second-class OTC drugs > Inorganic and organic chemicals > Salicylic acid
* Drug groups > Anti-inflammatory > DG01504  Nonsteroidal anti-inflammatory drug (NSAID) > DG01909  Anti-inflammatory drug, salicylic acid derivatives
* Drug classes > Anti-inflammatory > DG01504  Nonsteroidal anti-inflammatory drug (NSAID)
* Target-based classification of drugs > Enzymes > Oxidoreductases (EC1) > Prostaglandin synthase > PTGS1 (COX1)
* Target-based classification of drugs > Enzymes > Oxidoreductases (EC1) > Prostaglandin synthase > PTGS2 (COX2)
* Drugs listed in the Japanese Pharmacopoeia > Chemicals

Comment
* Salicylic acid derivative
* Same as: C07587
* Therapeutic category: 1143
* ATC code: N02BA04
* Product: D00566<JP>
* Product (mixture): D04011<JP> D04022<JP>

Cross-references
* CAS: 54-21-7
* PubChem: 7847632
* ChEBI: 9180
* LigandBox: D00566
* J-GLOBAL: J4.152A
